Relations of Homo sapiens THAP9-AS1 in Comparative Toxicogenomics Database, through Pathway Commons

THAP9-AS1 is affected by CH-223191 [PMID 28655636]; aflatoxin B1 [PMID 27153756]; carbamazepine [PMID 25979313]; cyclosporin A [PMID 27989131]; dicrotophos [PMID 28302478]; doxorubicin [PMID 29803840]; gold molecular entity [PMID 34973136]; methylparaben [PMID 31745603]; sunitinib [PMID 31533062]; valproic acid [PMID 25979313, 29154799].